A KEGG ortholog group

[Pathways]
ABC transporters (map02010)

[Functional classification]
KEGG Orthology (KO) > Brite Hierarchies > Protein families: signaling and cellular processes > Transporters
Transporters > ABC transporters, prokaryotic type > Phosphate and amino acid transporters > Glutamate transporter

This ortholog is glutamate transport system substrate-binding protein.
KEGG ortholog K10005
Symbol: gluB

[Cross-references]
COG: COG0834
TC: 3.A.1.3.9

[References]
Walshaw DL et al. Distribution of a sub-class of bacterial ABC polar amino acid transporter and identification of an N-terminal region involved in solute specificity. FEBS Lett 414:397-401 (1997) PMID:9315727
Kronemeyer W et al. Structure of the gluABCD cluster encoding the glutamate uptake system of Corynebacterium glutamicum. J Bacteriol 177:1152-8 (1995) PMID:7868586
